MRPL43: pathway-derived functional interactions
Reactome functional interaction network. Organism: Homo sapiens.

MRPL43 is acted on by [catalysis, same complex, shared input] AURKAIP1, CHCHD1, DAP3, ERAL1, KGD4, MRPS10, MRPS11, MRPS12, MRPS14, MRPS15, MRPS16, MRPS17, MRPS18A, MRPS18B, MRPS18C, MRPS2, MRPS21, MRPS22, MRPS23, MRPS24, MRPS25, MRPS26, MRPS27, MRPS28, MRPS30, MRPS31, MRPS33, MRPS34, MRPS35, MRPS5, MRPS6, MRPS7, MRPS9, PTCD3.
MRPL43 is acted on by [catalysis, shared input] MTIF2, MTIF3.
MRPL43 is functionally linked, without direction, to [same complex, shared input] GFM1, GFM2, MRPL58, MRRF, MTRF1L, TUFM.
MRPL43 is functionally linked, without direction, to [same complex] GADD45GIP1, MRPL1, MRPL10, MRPL11, MRPL12, MRPL13, MRPL14, MRPL15, MRPL16, MRPL17, MRPL18, MRPL19, MRPL2, MRPL20, MRPL21, MRPL22, MRPL23, MRPL24, MRPL27, MRPL28, MRPL3, MRPL30, MRPL32, MRPL33, MRPL34, MRPL35, MRPL36, MRPL37, MRPL38, MRPL39, MRPL4, MRPL40, MRPL41, MRPL42, MRPL44, MRPL45, MRPL46, MRPL47, MRPL48, MRPL49, MRPL50, MRPL51, MRPL52, MRPL53, MRPL54, MRPL55, MRPL57, MRPL9, OXA1L.